Reaction: Acetoacetate <-> CO2 + Acetone (SABIO-RK)

Rattus norvegicus: acetoacetate decarboxylase (EC 4.1.1.4). Source: Rat acetoacetic acid decarboxylase inhibition by acetone (PMID 4076528).
  Acetoacetate => CO2 + Acetone; tissue kidney; rate law Michaelis-Menten; pH 7.4, 37 °C; Vmax 2.6e-07 ± 4.74e-09 katal g^-1, Km(Acetoacetate) 0.00128 M, concentration(Acetoacetate) 0.0005 to 0.25 M, Ki(Acetone) 0.0013 M, Km(Acetoacetate) 0.0852 M, specific enz. activity 3.554e-08 ± 6.8e-10 katal g^-1, Km(Acetoacetate) 0.00897 M
  Acetoacetate => CO2 + Acetone; tissue plasma; rate law Michaelis-Menten; pH 7.4, 37 °C; concentration(Acetoacetate) 0.0005 to 0.25 M, Km(Acetoacetate) 0.00897 M, Vmax 2.83e-06 ± 2.4e-07 katal l^-1, Ki(Acetone) 0.0013 M, specific enz. activity 4.224e-08 ± 3.39e-09 katal g^-1, Km(Acetoacetate) 0.00128 M, Km(Acetoacetate) 0.0852 M
Rattus norvegicus: acetoacetate decarboxylase (EC 4.1.1.4). Source: Mammalian acetoacetate decarboxylase activity. Its distribution in subfractions of human albumin and occurrence in various tissues of the rat (PMID 963888).
  Acetoacetate => CO2 + Acetone; Vmax 2.5e-07 mol s^-1 g^-1, concentration(Acetoacetate) 0 to 0.35 M